Reaction: NADH + 3alpha,7alpha-dihydroxy-24-oxo-5beta-cholestanoyl CoA + H(+) = (24R,25R)-3alpha,7alpha,24-trihydroxy-5beta-cholestan-26-oyl-CoA + NAD(+)
Mass and charge balanced.

The same reaction in each source database:
- KEGG: (24R,25R)-3alpha,7alpha,24-Trihydroxy-5beta-cholestanoyl-CoA + NAD+ <=> 3alpha,7alpha-Dihydroxy-5beta-24-oxocholestanoyl-CoA + NADH + H+
- MetaCyc: (24R,25R)-3alpha,7alpha,24-trihydroxy-5beta-cholestanoyl CoA + NAD+ => 3alpha,7alpha-dihydroxy-24-oxo-5beta-cholestanoyl CoA + NADH + H+
- Rhea: (24R,25R)-3alpha,7alpha,24-trihydroxy-5beta-cholestan-26-oyl-CoA + NAD(+) = 3alpha,7alpha-dihydroxy-24-oxo-5beta-cholestan-26-oyl-CoA + NADH + H(+)
- ModelSEED: NAD + 3alpha,7alpha,24-Trihydroxy-5beta-cholestanoyl-CoA = NADH + H+ + 3alpha,7alpha-Dihydroxy-5beta-24-oxocholestanoyl-CoA
- ModelSEED: NAD + (24R,25R)-3alpha,7alpha,24-trihydroxy-5beta-cholestanoyl CoA = NADH + H+ + 3alpha,7alpha-dihydroxy-24-oxo-5beta-cholestanoyl CoA

Names: (24R,25R)-3alpha,7alpha,24-trihydroxy-5beta-cholestanoyl-CoA:NAD+ oxidoreductase; 3alpha,7alpha,24-trihydroxy-5beta-cholestanoyl-CoA:NAD+ oxidoreductase; R04810; RXN-9848.c; RXN-9848.x; 3-hydroxyacyl-CoA dehydrogenase
EC numbers: 1.1.1.-; 1.1.1.35 (3-hydroxyacyl-CoA dehydrogenase)
Source identifiers: KEGG R04810, MetaCyc RXN-9848, Rhea 47404, ModelSEED rxn03287, ModelSEED rxn25887, ModelSEED rxn25888
MetaNetX MNXR109134
